Pyruvate metabolism II: acetyl-CoA, acetogenesis from pyruvate (SEED subsystem)

A scenario is the conversion of a defined substrate into a defined product. Each reaction list is pooled over the scenarios named above it and their alternative paths, so a single conversion may use only some of its reactions.

Scenarios: Acetaldehyde to AcetylCoA (4 paths); Acetate to AcetylCoA (4 paths); Pyruvate to AcetylCoA (16 paths)
  NAD + CoA + Acetaldehyde <=> NADH + Acetyl-CoA + H+ (EC 1.2.1.10)
  Phosphate + Acetyl-CoA <=> CoA + Acetylphosphate (EC 2.3.1.8)
  H2O + Acetylphosphate => Phosphate + Acetate + H+ (EC 3.6.1.7)
  ATP + CoA + Acetate <=> ADP + Phosphate + Acetyl-CoA (EC 6.2.1.13)
  Acetyl-CoA + Dihydrolipoamide <=> CoA + S-Acetyldihydrolipoamide (EC 2.3.1.12)
  Lipoamide + 2-Hydroxyethyl-ThPP <=> TPP + S-Acetyldihydrolipoamide (EC 1.2.4.1)
  TPP + Acetaldehyde <=> 2-Hydroxyethyl-ThPP (EC 4.1.1.1)
  CO2 + 2-Hydroxyethyl-ThPP <=> Pyruvate + TPP + H+ (EC 1.2.4.1, 2.2.1.6, 4.1.1.1)
  O2 + Phosphate + Pyruvate + H+ => CO2 + H2O2 + Acetylphosphate (EC 1.2.3.3)
  ATP + Acetate <=> ADP + Acetylphosphate (EC 2.7.2.1, 2.7.2.15)
  H2O + NAD + Acetaldehyde => NADH + Acetate + 2 H+ (EC 1.2.1.3, 1.2.1.5)
  ATP + CoA + Acetate <=> PPi + AMP + Acetyl-CoA (EC 6.2.1.1)
  NAD + Enzyme N6-(dihydrolipoyl)lysine <=> NADH + H+ + Enzyme N6-(lipoyl)lysine (EC 1.8.1.4)
  H2O + Pyruvate + Ferricytochrome b1 <=> CO2 + Acetate + 2 H+ + Ferrocytochrome b1 (EC 1.2.5.1)